# N1x-N2x:*-*:C1y+C2y-C1y+C2y; N2x-N1y:*-Z:C1z+C2y-C1z+C2y
KEGG reaction class RC02000 (atom-type changes at the reaction centre, the different atoms and the matched atoms)

[Substrate-product pairs]
* Hydrogenobyrinate a,c diamide / Cob(II)yrinate a,c diamide

[Reactions]
* Hydrogenobyrinate a,c diamide + Cobalt ion + ATP + H2O <=> Cob(II)yrinate a,c diamide + Orthophosphate + ADP + H+ (R05227)

[Pathways]
* Porphyrin metabolism (rn00860)
* Metabolic pathways (rn01100)
* Biosynthesis of cofactors (rn01240)

[Orthologs]
* cobaltochelatase CobN [EC:6.6.1.2] (K02230)
* cobaltochelatase CobS [EC:6.6.1.2] (K09882)
* cobaltochelatase CobT [EC:6.6.1.2] (K09883)
